# NTRK2 (neurotrophic receptor tyrosine kinase 2)

Organism: Homo sapiens
Source: PhosphoSitePlus regulatory sites

Modified sites with a known effect (2):
- Y706 phosphorylation: RDVYSTDyYRVGGHT | domain PK_Tyr_Ser-Thr | function: activity, induced; molecular association, regulation; phosphorylation | process: carcinogenesis, induced; signaling pathway regulation | protein binding: PTP1B (induced) | note: GKAP1-NTRK2 activity induced | PMID 15494731; 25288805; 33820494
- Y707 phosphorylation: DVYSTDYyRVGGHTM | domain PK_Tyr_Ser-Thr | function: molecular association, regulation | process: signaling pathway regulation | protein binding: PTP1B (induced) | PMID 25288805

Protein type: EC 2.7.10.1; KINASE; Kinase, protein; Membrane protein, integral; Protein kinase, TK; Protein kinase, tyrosine (receptor)
UniProt: Q16620
